# SIRT2 (sirtuin 2)

Organism: Homo sapiens
Source: TRRUST v2
Content: regulatory links found by sentence-based text mining and checked by hand

Activated targets (1):
- AFP (alpha fetoprotein): PMID 14522900

Repressed targets (2):
- CDKN1A (cyclin dependent kinase inhibitor 1A): PMID 14522900
- NEDD4 (NEDD4 E3 ubiquitin protein ligase): PMID 23175188
